MNXR204892: reaction in the MetaNetX namespace

Reaction: alpha-D-galactose + N-Acetyl-alpha-D-galactosaminyl-polypeptide = T antigen (core 1) + H2O
Not balanced or not checked.
Compounds:
- alpha-D-galactose (MNXM1364486; chebi:28061), C6H12O6, charge 0, SMILES OC[C@H]1O[C@H](O)[C@H](O)[C@@H](O)[C@H]1O
- N-Acetyl-alpha-D-galactosaminyl-polypeptide (MNXM7559; keggC:C04387), C8H14NO6*, charge 0, SMILES [*]O[C@H]1O[C@H](CO)[C@H](O)[C@H](O)[C@H]1NC(C)=O
- T antigen (core 1) (MNXM1563875; vmhM:T_antigen), C14H24NO10*, charge 0, SMILES [*][C@H]1O[C@H](CO)[C@H](O)[C@H](O[C@@H]2O[C@H](CO)[C@H](O)[C@H](O)[C@H]2O)[C@H]1NC(C)=O
- H2O (WATER; mnx:WATER), H2O, charge 0, SMILES [H]O[H]

The same reaction in each source database:
- VMH GALASE_OGLYCAN2e: Water + T antigen (core 1) => D-Galactose + Tn antigen
- VMH GALASE_OGLYCAN2epp: Water + T antigen (core 1) => D-Galactose + Tn antigen
